A lipid-related gene of Arabidopsis thaliana (LIPID MAPS Proteome Database).

EC Number: 2.3.1.225
Catalytic Activity: Palmitoyl-CoA + [protein]-L-cysteine = [protein]-S-palmitoyl-L-cysteine + CoA.
Function: S-acyltransferase involved in protein lipid modification. {ECO:0000269 PubMed:22968831, ECO:0000269 Ref.6}.
Similarity: Belongs to the DHHC palmitoyltransferase family. {ECO:0000305}.
Similarity: Contains 1 DHHC-type zinc finger. {ECO:0000255 PROSITE-ProRule:PRU00067}.
Subcellular Location: Cell membrane {ECO:0000305}; Multi-pass membrane protein {ECO:0000305}.
GO function: protein-cysteine S-palmitoyltransferase activity (IEA); zinc ion binding (IEA)
GO component: integral component of membrane (IEA); plasma membrane (IEA)
Domains: Zinc finger, DHHC-type, palmitoyltransferase

The entry described above is AT2G33640, DHHC-type zinc finger family protein (Arabidopsis thaliana).